Automatic matches of the figure's words to Homo sapiens gene names (unchecked): TGFBI, TGFBR1, SMAD2, SMAD3, SMAD7, SMAD4, APC
Automatic matches of the figure's words to Mus musculus gene names (unchecked): Tgfbi, Tgfbr1, Om, Smad2, Smad3, Smad7, Smad4, Apc

Caption: Role of WNT/TGFβ signaling pathways in pathogenesis of cardiac fibrosis. Simplified scheme showing the WNT/β-catenin pathway, and Smad-dependent TGF-β signaling are involved in the stimulation of myofibroblast proliferation and differentiation, thus promoting fibrogenesis
Paper: TGF-β and WNT signaling pathways in cardiac fibrosis: non-coding RNAs come into focus. Fatemeh Yousefi, et al. Cell Commun Signal. 2020;18:87. PMC7281690, F1
Pathway figure: Role of WNT/TGFB signaling pathways in pathogenesis of cardiac fibrosis
